TOMM40-TUBB6 complex
Homo sapiens, CORUM

Beta-tubulin isotype TUBB6 controls both microtubule and actin dynamics in osteoclasts and is therefore key for cytoskeleton organization in osteoclasts and bone resorption (PMID: 34869381). TUBB6 was found to interact with the translocase of outer mitochondrial membrane TOMM40 (PMID: 26496610), essential for import of protein precursors into mitochondria (PMID: 15644312).

Functions: cytoskeleton organization; protein import; beta-tubulin binding
Cell line: HeLa cells
Purification: western blot; fluorescence microscopy; mass spectrometry studies of complexes
Reference: PMID 26496610

Subunits (2):
- TUBB6 (tubulin beta 6 class V): Tubulin beta-6 chain
- TOMM40 (translocase of outer mitochondrial membrane 40): Mitochondrial import receptor subunit TOM40 homolog
